# NAD-reducing hydrogenase large subunit
KEGG ortholog K00436
Symbol: hoxH
EC: 1.12.1.2

## Reactions catalysed
- Hydrogen + NAD+ <=> NADH + H+ (R00700)

## Functional classification
- KEGG Orthology (KO) > Not Included in Pathway or Brite > Unclassified: metabolism > Enzymes with EC numbers
- Enzymes > 1. Oxidoreductases > 1.12  Acting on hydrogen as donor > 1.12.1  With NAD+ or NADP+ as acceptor > 1.12.1.2  hydrogen dehydrogenase

## Genes in model organisms
- Synechocystis sp. PCC 6803: hoxH

## Cross-references
- GO: 0047985

## References
- Schneider K and Schlegel HG. Purification and properties of soluble hydrogenase from Alcaligenes eutrophus H 16. Biochim Biophys Acta 452:66-80 (1976) PMID:186126
- Schwartz E et al. Complete nucleotide sequence of pHG1: a Ralstonia eutropha H16 megaplasmid encoding key enzymes of H(2)-based ithoautotrophy and anaerobiosis. J Mol Biol 332:369-83 (2003) doi:10.1016/S0022-2836(03)00894-5
- Tran-Betcke A et al. Cloning and nucleotide sequences of the genes for the subunits of NAD-reducing hydrogenase of Alcaligenes eutrophus H16. J Bacteriol 172:2920-9 (1990) PMID:2188945
